MNXR131083: ferroxidase

Reaction: Unknown + H2O = 1,2-phenylenediamine + O2
Not balanced or not checked.
Compounds:
- Unknown (MNXM1104963; sabiorkM:7)
- H2O (WATER; mnx:WATER), H2O, charge 0, SMILES [H]O[H]
- 1,2-phenylenediamine (MNXM32202; chebi:34043), C6H8N2, charge 0, SMILES NC1=CC=CC=C1N
- O2 (MNXM735438; chebi:15379), O2, charge 0, SMILES O=O
EC numbers: 1.16.3.1 (ferroxidase)

The same reaction in each source database:
- SABIO-RK 12106: H+ + O2 + 1,2-Diaminobenzene = Unknown + H2O
